# CCAAT/enhancer binding protein (C/EBP), epsilon
KEGG ortholog K10051
Symbol: CEBPE

[Pathways]
  Transcriptional misregulation in cancer (map05202)
  Acute myeloid leukemia (map05221)

[Diseases]
  Primary immunodeficiency disease (H01725)
  Neutrophil specific granule deficiency (H02024)

[Functional classification]
  KEGG Orthology (KO) > Brite Hierarchies > Protein families: genetic information processing > Transcription factors
  Transcription factors > Eukaryotic type > Basic leucine zipper (bZIP) > C/EBP-like factors

[Genes in model organisms]
  Homo sapiens (human): CEBPE
  Mus musculus (house mouse): Cebpe
  Rattus norvegicus (rat): Cebpe

[References]
  Lekstrom-Himes JA. The role of C/EBP(epsilon) in the terminal stages of granulocyte differentiation. Stem Cells 19:125-33 (2001) doi:10.1634/stemcells.19-2-125
